Pathway: Secondary metabolite biosynthesis
Organism: Ascocoryne sarcoides (Purple jellydisc fungus) (Bulgaria sarcoides)

Class: Secondary metabolite biosynthesis

Member: Cytochrome P450 monooxygenase MO6277, UniProt P9WES3, EC 1.14.14.196
  polyporic acid + reduced [NADPH--hemoprotein reductase] + O2 => ascocorynin + oxidized [NADPH--hemoprotein reductase] + H2O + H(+) [RHEA:72887] PMID:35477441
  Cofactors: heme
  Location: Membrane; Single-pass membrane protein
  Evidence for the pathway: experimental (PMID:35477441)
Member: Nonribosomal peptide synthetase acyN, gene acyN, UniProt P9WES4, EC 6.4.1.11
  2 3-phenylpyruvate + 2 ATP => polyporic acid + 2 AMP + 2 diphosphate + H(+) [RHEA:72883] PMID:35477441
  Regulation: Hydroxyphenylpyruvate acts more like a competitive inhibitor rather than a substrate.
  Function: Nonribosomal peptide synthetase that mediates the biosynthesis of polyporic acid via the condensation of 2 phenylpyruvate units (PubMed:35477441). Polyporic acid is further hydroxylaed by the cytochrome P450 monooxygenase MO6277 into less toxic ascocorynin (PubMed:35477441).
  Evidence for the pathway: experimental (PMID:35477441)
